# GLAUCOMA, NORMAL TENSION, SUSCEPTIBILITY TO (finding)
Organism: Homo sapiens
Source: DisGeNet, disease

Members (2):
OPA1, OPTN